1- and 2-Methylnaphthalene degradation in Arabidopsis thaliana
Subsystem of OptFlux repository model AraGEM, a genome-scale metabolic model of Arabidopsis thaliana. It holds 7 reactions and 10 genes.

1. 3-oxo-5-alpha-steroid 4-dehydrogenase, putative / steroid 5-alpha-reductase, putative (R06905_c), EC 1.3.99.-
   Naphthyl-2-methyl-succinyl-CoA → Naphthyl-2-methylene-succinyl-CoA + 2 H+_c  (cytosol)
   Genes: DET2 [AT2G38050]

2. ketose-bisphosphate aldolase class-II family protein (R06907_c), EC 1.1.-.-
   Naphthyl-2-hydroxymethyl-succinyl CoA → Naphthyl-2-oxomethyl-succinyl-CoA + 2 H+_c  (cytosol)
   Genes: AT1G18270 or AT3G03330 or IBR1 [AT4G05530]

3. branched chain alpha-keto acid dehydrogenase E2 subunit (din3) (R06908_c), EC 2.3.1.-
   Naphthyl-2-oxomethyl-succinyl-CoA + CoA_c → 2-Naphthoyl-CoA + Succinyl-CoA  (cytosol)
   Genes: CTF7 [AT4G31400]

4. alcohol dehydrogenase, putative (R06917_c), EC 1.1.1.284
   1-Hydroxymethylnaphthalene + NAD+ → 1-Naphthaldehyde + NADH + H+_c  (cytosol)
   Genes: AT1G22430 or AT1G22440 or AT5G42250 or HOT5 [AT5G43940]

5. ketose-bisphosphate aldolase class-II family protein (R06920_c), EC 1.1.-.-
   cis-1,2-Dihydroxy-1,2-dihydro-8-carboxynaphthalene → 1,2-Dihydroxy-8-carboxynaphthalene  (cytosol)
   Genes: AT1G18270 or AT3G03330 or IBR1 [AT4G05530]

6. 2,3-biphosphoglycerate-independent phosphoglycerate mutase family protein / phosphoglyceromutase family protein (R06925_c), EC 4.1.1.-
   2-Hydroxyisophthalic acid → Salicylate + CO2_c  (cytosol)
   Genes: AT4G09520

7. alcohol dehydrogenase, putative (R06927_c), EC 1.1.1.284
   (2-Naphthyl)methanol + NAD+ → 2-Naphthaldehyde + NADH + H+_c  (cytosol)
   Genes: AT1G22430 or AT1G22440 or AT5G42250 or HOT5 [AT5G43940]

Genes: DET2, AT1G18270, AT3G03330, IBR1, CTF7, AT1G22430, AT1G22440, AT5G42250, HOT5, AT4G09520